SPATA19 (Homo sapiens): relations recorded in Comparative Toxicogenomics Database
Pathway Commons computed the links between genes from records about chemicals. Many just mean that two genes share a chemical or a treatment in the cited papers.

SPATA19 is affected by CGP 52608 [PMID 28238834]; benzo[a]pyrene [PMID 22316170, 27901495].
SPATA19 is in a complex with RORA.